Organism: Thermotoga maritima MSB8
Source: RegPrecise 3
Regulator type: RNA regulatory element
Size: 2 genes in 1 operons
Method: comparative genomics reconstruction; positions are relative to the first gene's start codon

Regulated operons:
- rplJ-rplL. Element: GAAAACTCAATAAGA... at -133 (score 36.7). Genes: rplJ (TM0456): LSU ribosomal protein L10p (P0); rplL (TM0457): LSU ribosomal protein L7/L12 (P1/P2).

Regulon: L10_leader regulon
Biological process: Ribosome biogenesis
Regulator family: RF00557
Regulog: L10_leader - Thermotogales
